9-cis-retinal
organism not stated, Comparative Toxicogenomics Database, MeSH C031390

9-cis-retinal binds to protein:
- RBP2 (PMID 21670153)

Interactions in context:
- 1,4-bis(2-(3,5-dichloropyridyloxy))benzene promotes the reaction [[9-cis-retinal co-treated with RXRA protein co-treated with NR1I3 protein] results in increased expression of CYP3A4 mRNA] (PMID 19686701)
- [9-cis-retinal co-treated with RXRA protein co-treated with NR1I3 protein] results in increased expression of CYP3A4 mRNA (PMID 19686701)
- 9-cis-retinal promotes the reaction [[1,4-bis(2-(3,5-dichloropyridyloxy))benzene co-treated with RXRA protein co-treated with NR1I3 protein] results in increased expression of CYP3A4 mRNA] (PMID 19686701)
- 9-cis-retinal promotes the reaction [[RXRA protein co-treated with NR1I3 protein] results in increased expression of CYP3A4 mRNA] (PMID 19686701)
- 9-cis-retinal promotes the reaction [[RXRG protein co-treated with NR1I3 protein] results in increased expression of CYP3A4 mRNA] (PMID 19686701)

Effects on cell and tissue processes:
- 9-cis-retinal results in increased triglyceride biosynthetic process (PMID 23292798)
